MNXR118849: reaction in the MetaNetX namespace

Reaction: 2 an oxidized adrenodoxin + 2-deoxyecdysone + H2O = 2 H(+) + 2,22-dideoxyecdysone + O2 + 2 a reduced  adrenodoxin
Mass and charge balanced.
Compounds:
- an oxidized adrenodoxin (MNXM1195; metacycM:Oxidized-adrenal-ferredoxins), Fe2S2*8, charge 2, SMILES [*][*][Fe+3]1([*][*])[S-2][Fe+3]([*][*])([*][*])[S-2]1
- 2-deoxyecdysone (MNXM739339; chebi:19566), C27H44O5, charge 0, SMILES C[C@H]([C@H](O)CCC(C)(C)O)[C@H]1CC[C@@]2(O)C3=CC(=O)[C@@H]4C[C@@H](O)CC[C@]4(C)[C@H]3CC[C@]12C
- H2O (WATER; mnx:WATER), H2O, charge 0, SMILES [H]O[H]
- H(+) (MNXM1; mnx:PROTON), H, charge 1, SMILES [H+]
- 2,22-dideoxyecdysone (MNXM6852; chebi:80530), C27H44O4, charge 0, SMILES C[C@H](CCCC(C)(C)O)[C@H]1CC[C@@]2(O)C3=CC(=O)[C@@H]4C[C@@H](O)CC[C@]4(C)[C@H]3CC[C@]12C
- O2 (MNXM735438; chebi:15379), O2, charge 0, SMILES O=O
- a reduced  adrenodoxin (MNXM804; metacycM:Reduced-adrenal-ferredoxins), Fe2S2*8, charge 1, SMILES [*][*][Fe+2]1([*][*])[S-2][Fe+3]([*][*])([*][*])[S-2]1
EC numbers: 1.14.15

The same reaction in each source database:
- MetaCyc RXN-14678: 2,22-dideoxyecdysone + 2 a reduced  adrenodoxin + dioxygen + 2 H+ => 2-deoxyecdysone + 2 an oxidized adrenodoxin + H2O
- ModelSEED rxn45145: O2 + 2 H+ + 2,22-Dideoxyecdysone + 2 Reduced-adrenal-ferredoxins = H2O + 2-Deoxyecdysone + 2 Oxidized-adrenal-ferredoxins
